marneral biosynthesis (MetaCyc pathway; reactions matched in BKMS-react)

- marneral synthase (EC 5.4.99.53) [Arabidopsis thaliana MRN1]: (3S)-2,3-epoxy-2,3-dihydrosqualene = marneral
   note: natural substrates
   ids: MetaCyc RXN-9664; BRENDA BR49855
-  (EC 1.14.14.M30): marneral + dioxygen + reduced [NADPH-hemoprotein reductase] = 23-hydroxymarneral + oxidized [NADPH-hemoprotein reductase] + H2O
   note: natural substrates, generic, protein
   ids: MetaCyc RXN-19693
Gene names in square brackets are Swiss-Prot proteins with that EC number.